Pathway: tetrahydrofolate interconversion
Organism: Dictyoglomus thermophilum (strain ATCC 35947 / DSM 3960 / H-6-12)

Class: One-carbon metabolism

Member: Bifunctional protein FolD, gene folD (DICTH_1526), UniProt B5YA73, EC 1.5.1.5, 3.5.4.9
  (6R)-5,10-methylene-5,6,7,8-tetrahydrofolate + NADP(+) = (6R)-5,10-methenyltetrahydrofolate + NADPH [RHEA:22812]
  (6R)-5,10-methenyltetrahydrofolate + H2O = (6R)-10-formyltetrahydrofolate + H(+) [RHEA:23700]
  Evidence for the pathway: by sequence model
Member: Serine hydroxymethyltransferase, gene glyA (DICTH_0652), UniProt B5YDB7, EC 2.1.2.1
  (6R)-5,10-methylene-5,6,7,8-tetrahydrofolate + glycine + H2O = (6S)-5,6,7,8-tetrahydrofolate + L-serine [RHEA:15481]
  Cofactors: pyridoxal 5'-phosphate
  Location: Cytoplasm
  Function: Catalyzes the reversible interconversion of serine and glycine with tetrahydrofolate (THF) serving as the one-carbon carrier. This reaction serves as the major source of one-carbon groups required for the biosynthesis of purines, thymidylate, methionine, and other important biomolecules. Also exhibits THF-independent aldolase activity toward beta-hydroxyamino acids, producing glycine and aldehydes, via a retro-aldol mechanism.
  Evidence for the pathway: by sequence model
